Gtf2b: innate immunity interactions
Curated in InnateDB. Organism: Mus musculus.

Egr1 interacts with Gtf2b (physical association). chromatin immunoprecipitation assay, stem cell, embryo, PMID 15749018
Gtf2b interacts with Sox9 (physical association; Sox9 dna). chromatin immunoprecipitation assay, fibroblast, embryonic fibroblast cell line, PMID 15908194
Il12b interacts with Gtf2b (physical association; Il12b dna). affinity chromatography technology, macrophage, ascites, PMID 19487420